Organism: Homo sapiens
Source: UniProt tissue, tissue

Members (2):
GCH1, GCHFR

Category: Basal undifferentiated keratinocytes